# CSF1R (colony stimulating factor 1 receptor)

Organism: Homo sapiens
Source: PhosphoSitePlus kinase-substrate dataset
Notation: residue and position, then seven residues on each side, with modifiable residues in lower case

Substrates (1):
- CSF1R (colony stimulating factor 1 receptor): Y809 DIMNDSNyIVkGNAR in PK_Tyr_Ser-Thr (in vivo and in vitro); Y561 EsyEGNsytFIDPtQ (in vivo); Y699 DPEGGVDyKNIHLEK in PK_Tyr_Ser-Thr (in vitro); Y546 KYKQKPKyQVRWKII (in vitro)
